Possible Homo sapiens genes, matched automatically to the figure's text: MRC1, RAD51, SRS2

Caption: Different pathways use the RecQ helicase in response to replication stalling. Stalled replication forks activate Rad53p kinase in the absence of strand breaks in an Sgs1p-, Mrc1- and Mec1-dependent pathway that is independent of Top3p and Rad51p. Forks are stabilised by two mechanisms, including one that requires Rad51p and the Sgs1p/Top3p complex. We proposed that the Rad51p-dependent pathway leads to the formation of a four-way DNA junction due to fork reversal. DSBs will form at some of the stalled replication forks, and will activate the intra-S damage pathway (breakage pathway) for checkpoint activation, which relies on Rad24p and the 9-1-1 complex.
Paper: Mechanistically distinct roles for Sgs1p in checkpoint activation and replication fork maintenance. Lotte Bjergbaek, et al. EMBO J. 2005 Jan 26;24(2):405-417. PMC545806, F7
Pathway figure: Different pathways use the RecQ helicase in response to replication stalling
